An enzyme

Reaction:
  (3Z)-phycoerythrobilin + oxidized ferredoxin = 15,16-dihydrobiliverdin + reduced ferredoxin

Reactions in KEGG:
  15,16-Dihydrobiliverdin + Reduced ferredoxin <=> (3Z)-Phycoerythrobilin + Oxidized ferredoxin (R05819)

Substrates:
  (3Z)-phycoerythrobilin; oxidized ferredoxin

Products:
  15,16-dihydrobiliverdin; reduced ferredoxin

Pathways:
  Porphyrin metabolism (map00860)
  Biosynthesis of secondary metabolites (map01110)

This enzyme is phycoerythrobilin:ferredoxin oxidoreductase.
EC 1.3.7.3
Class: Oxidoreductases > Acting on the CH-CH group of donors > With an iron-sulfur protein as acceptor
Systematic name: (3Z)-phycoerythrobilin:ferredoxin oxidoreductase
Also called: PebB

Comment:
  Catalyses the two-electron reduction of the C2 and C31 diene system of 15,16-dihydrobiliverdin. Specific for 15,16-dihydrobiliverdin. It has been proposed that this enzyme and EC 1.3.7.2, 15,16-dihydrobiliverdin:ferredoxin oxidoreductase, function as a dual enzyme complex in the conversion of biliverdin IXalpha to phycoerythrobilin.

Orthologs:
  phycoerythrobilin:ferredoxin oxidoreductase (pebB, K05370)

History:
  EC 1.3.7.3 created 2002

References:
  Frankenberg N et al. Functional genomic analysis of the HY2 family of ferredoxin-dependent bilin reductases from oxygenic photosynthetic organisms. Plant Cell 13:965-78 (2001) PMID:11283349
